pentose phosphate pathway (non-oxidative branch) I

Organisms with evidence: Arabidopsis thaliana
Source: PlantCyc 17.0

Identifier: NONOXIPENT-PWY
Pathway class: Pentose Phosphate Pathways
Part of: pentose phosphate pathway
References: PMID 19744161, 12753973, 12228497

Summary:
General Information: The pentose phosphate pathway is an alternative way of oxidizing glucose. This oxidation is coupled with NADPH synthesis. The pathway has two primary reaction sequences: the pentose phosphate pathway (oxidative branch) I and the pentose phosphate pathway (non-oxidative branch). In the former, β-D-glucose 6-phosphate is oxidized to D-ribulose 5-phosphate; this step is the source of reducing equivalents for biosynthesis reactions in the shape of NADPH. The subsequent non-oxidative portion (the branch represented here) represents a series of transaldolase and transketolase reactions, in which D-ribulose 5-phosphate is converted into β-D-fructofuranose 6-phosphate and D-glyceraldehyde 3-phosphate. As a result this pathway is a source of reducing power and is also important for the conversion of hexoses to pentoses. This pathway is usually understood to be cytosolic. However, it was shown in spinach that the complete set of pentose phosphate pathway enzymes could be found in the chloroplasts of leaf cells, whereas only enzymes covering the first two steps of the pathway could be found in the cytosol [PMID 12228497]. Additional information on the pathway and its enzymatic regulation can be found in.

Reactions in order:
1. D-ribulose 5-phosphate <=> D-xylulose 5-phosphate (EC 5.1.3.1; RIBULP3EPIM-RXN)
   no enzyme is linked to this step in the database
2. D-ribulose 5-phosphate <=> D-ribose 5-phosphate (EC 5.3.1.6; RIB5PISOM-RXN)
   enzyme: ribose-5-phosphate isomerase [Arabidopsis thaliana], encoded by AT2G01290
3. D-ribose 5-phosphate + D-xylulose 5-phosphate <=> D-sedoheptulose 7-phosphate + D-glyceraldehyde 3-phosphate (EC 2.2.1.1; 1TRANSKETO-RXN)
   enzyme: transketolase [Arabidopsis thaliana], encoded by AT2G45290, AT3G60750
   follows step 1
4. D-sedoheptulose 7-phosphate + D-glyceraldehyde 3-phosphate <=> β-D-fructofuranose 6-phosphate + D-erythrose 4-phosphate (EC 2.2.1.2; TRANSALDOL-RXN)
   enzyme: transaldolase [Arabidopsis thaliana], encoded by AT2G45290
5. D-erythrose 4-phosphate + D-xylulose 5-phosphate <=> β-D-fructofuranose 6-phosphate + D-glyceraldehyde 3-phosphate (EC 2.2.1.1; 2TRANSKETO-RXN)
   enzyme: transketolase [Arabidopsis thaliana], encoded by AT3G60750

Genes (3): AT2G01290, AT2G45290, AT3G60750
